Organism: Homo sapiens
Source: UbiBrowser, known E3 ligase substrates

Substrates (1):
- BECN1 (beclin 1): PMID 31848340

E3 family: Other
E3 ubiquitin ligase: LATS1 (large tumor suppressor kinase 1)
